Class: transporter

Members:
SLC26A7: SLC26A7 (solute carrier family 26 member 7)
SLC26A9: SLC26A9 (solute carrier family 26 member 9)

Target family: Anion channels